TIM10 (SGD:S000003530)
GO-CAM causal activity model. Organism: Saccharomyces cerevisiae S288C.

Annotated activities:
- TIM10 acts in protein insertion into mitochondrial inner membrane [mutant phenotype: PMID 9430585]
- TIM10 acts in protein insertion into mitochondrial inner membrane (input TIM10) [direct assay: PMID 9495346]
- TIM10 has unfolded protein holdase activity [direct assay, mutant phenotype: PMID 9430585, PMID 9495346]
- TIM10 has zinc ion binding [automatically integrated combinatorial: PMID 30358795]
Other statements:
- TIM10 (located in mitochondrion) [high throughput direct assay: PMID 16823961]
- TIM10 (located in mitochondrion) [high throughput direct assay: PMID 24769239]
- TIM10 (part of Tim9-Tim10 complex) [direct assay: PMID 9822593]
- TIM10 (part of Tim9-Tim10 complex) [direct assay: PMID 9889188]